phytochrome D
KEGG ortholog K12122
Symbol: PHYD

Functional classification:
* KEGG Orthology (KO) > Not Included in Pathway or Brite > Unclassified: signaling and cellular processes > Signaling proteins

Genes in model organisms:
* Arabidopsis thaliana (thale cress): PHYD
